Reaction: Hydroxyebastine [side 1] = Hydroxyebastine [side 2]
Mass and charge balanced. Transport between compartments.
Compounds:
- Hydroxyebastine (MNXM8725; chebi:184055), C32H39NO3, charge 0, SMILES CC(C)(CO)C1=CC=C(C(=O)CCCN2CCC(OC(C3=CC=CC=C3)C3=CC=CC=C3)CC2)C=C1

The same reaction in each source database:
- BiGG: Hydroxylated ebastine [cytosol] = Hydroxylated ebastine [extracellular]
- BiGG: Hydroxylated ebastine [cytosol] = Hydroxylated ebastine [endoplasmic reticulum]
- BiGG: Hydroxylated ebastine [model boundary] = Hydroxylated ebastine [extracellular]
- VMH: hydroxylated ebastine [extracellular] => hydroxylated ebastine [cytosol]
- VMH: hydroxylated ebastine [endoplasmic reticulum] => hydroxylated ebastine [cytosol]

Names: Xenobiotic transport; Hydroxylated ebastine exchange

Source identifiers: BiGG EBASTINEOHte, BiGG EBASTINEOHtr, BiGG EX_ebastineoh_e, VMH EBASTINEOHte, VMH EBASTINEOHtr
MetaNetX MNXR97869
